Ortholog: adenosine 5'-monophosphoramidase HINT3
KEGG ortholog K12150
Symbol: HINT3
EC: 3.9.1.-

## Functional classification
  KEGG Orthology (KO) > Brite Hierarchies > Protein families: genetic information processing > Transfer RNA biogenesis
  Transfer RNA biogenesis > Eukaryotic type > Aminoacyl-tRNA synthetases (AARSs) > AARS associated factors

## Genes in model organisms
  Homo sapiens (human): HINT3
  Mus musculus (house mouse): Hint3
  Drosophila melanogaster (fruit fly): CG15362, CG34015
  Caenorhabditis elegans (nematode): hint-3
  Rattus norvegicus (rat): Hint3
  Danio rerio (zebrafish): si:dkey-25e12.3, hint3

## Cross-references
  COG: COG0537
  GO: 0043530

## References
  Chou TF et al. Evidence that human histidine triad nucleotide binding protein 3 (Hint3) is a distinct branch of the histidine triad (HIT) superfamily. J Mol Biol 373:978-89 (2007) PMID:17870088
